Inositol 4-phosphate (cpd02230) in ModelSEED biochemistry

formula C6H11O9P, charge -2, mass 259.0; SMILES O=P([O-])([O-])O[C@H]1[C@H](O)[C@@H](O)[C@H](O)[C@H](O)[C@@H]1O; InChIKey INAPMGSXUVUWAF-CNWJWELYSA-L

Synonyms: (1S,2R,3S,4S,5S,6S)-2,3,4,5,6-pentahydroxycyclohexyl phosphate; 1D-myo-inositol 4-monophosphate; 1D-myo-Inositol 4-monophosphate; 1D-myo-Inositol 4-phosphate; 1D-myo-inositol (4)-monophosphate; 1D-myo-inositol (4)-phosphate; 1D-myo-inositol 4-phosphate; 1D-myo-inositol 4-phosphate dianion

KEGG C03546; MetaCyc D-MYO-INOSITOL-4-PHOSPHATE; ChEBI 58469; BiGG mi4p__D

Formed in:
- H2O + Inositol 1,4-bisphosphate => Phosphate + Inositol 4-phosphate (rxn02434, EC 3.1.3.57)
- Inositol 4-phosphate [inside] <=> Inositol 4-phosphate [outside] (rxn33102)
Consumed in:
- H2O + Inositol 4-phosphate => Phosphate + L-Inositol (rxn00882, EC 3.1.3.25)